MIBiG BGC0000059: filipin

Organism: Streptomyces avermitilis MA-4680 = NBRC 14893 (NCBI taxon 227882)
Biosynthetic class: PKS
Locus: BA000030.3, positions 486648-567017
Annotation: completeness unknown, quality questionable.

Compounds
filipin: C35H58O11, 654.3979 Da; SMILES CCCCC[C@H]([C@@H]1[C@H](C[C@H](C[C@H](C[C@H](C[C@H](C[C@H](C[C@@H](/C(=C/C=C/C=C/C=C/C=C/[C@@H]([C@H](OC1=O)C)O)/C)O)O)O)O)O)O)O)O; bioactivity: antibacterial, antifungal; database ids pubchem:6433194

Genes, in cluster order
pteH (SAV_407, BAC68117.1; 255 aa, - strand): thioesterase. predicted role: biosynthetic, additional; domain order Thioesterase
pteG (SAV_408, BAC68118.1; 547 aa, - strand): putative cholesterol oxidase
pteF (SAV_409, BAC68119.1; 232 aa, - strand): putative LuxR-family transcriptional regulator
pteR (SAV_410, BAC68120.2; 1197 aa, + strand): DnrI/RedD/AfsR-family transcriptional regulator. predicted role: regulatory
pteE (SAV_411, BAC68121.1; 64 aa, - strand): ferredoxin. predicted role: other
pteD (SAV_412, BAC68122.2; 404 aa, - strand): cytochrome P450 hydroxylase. predicted role: biosynthetic, additional; domains p450
pteC (SAV_413, BAC68123.1; 399 aa, - strand): cytochrome P450 hydroxylase. predicted role: biosynthetic, additional; domains p450
pteB (SAV_414, BAC68124.1; 418 aa, - strand): putative dehydrogenase. predicted role: biosynthetic, additional; domain order PKS_ER
pteA5 (SAV_415, BAC68125.1; 3352 aa, - strand): modular polyketide synthase. predicted role: biosynthetic; domain order PKS_Docking_Nterm - PKS_KS(Modular-KS) - PKS_AT - PKS_KR - PKS_PP - PKS_KS(Modular-KS) - PKS_AT - PKS_KR - ACP - Thioesterase
pteA4 (SAV_416, BAC68126.1; 6145 aa, - strand): modular polyketide synthase. predicted role: biosynthetic; domain order PKS_KS(Modular-KS) - PKS_AT - PKS_KR - PKS_PP - PKS_KS(Modular-KS) - PKS_AT - PKS_KR - PKS_PP - PKS_KS(Modular-KS) - PKS_AT - PKS_KR - ACP - PKS_KS(Modular-KS) - PKS_AT - PKS_KR - PKS_PP - PKS_Docking_Cterm
pteA3 (SAV_417, BAC68127.1; 1835 aa, - strand): modular polyketide synthase. predicted role: biosynthetic; domain order PKS_Docking_Nterm - PKS_KS(Modular-KS) - PKS_AT - PKS_DH - PKS_KR - PKS_PP - PKS_Docking_Cterm
pteA2 (SAV_418, BAC68128.1; 3564 aa, - strand): modular polyketide synthase. predicted role: biosynthetic; domain order PKS_Docking_Nterm - PKS_KS(Modular-KS) - PKS_AT - PKS_DH - PKS_KR - ACP - PKS_KS(Modular-KS) - PKS_AT - PKS_DH - PKS_KR - ACP - PKS_Docking_Cterm
pteA1 (SAV_419, BAC68129.1; 7746 aa, - strand): modular polyketide synthase. predicted role: biosynthetic; domain order PKS_KS(Hybrid-KS) - PKS_AT - ACP - PKS_KS(Modular-KS) - PKS_AT - PKS_KR - ACP - PKS_KS(Modular-KS) - PKS_AT - PKS_DH - PKS_KR - PKS_PP - PKS_KS(Modular-KS) - PKS_AT - PKS_DH - PKS_KR - ACP - PKS_KS(Modular-KS) - PKS_AT - PKS_DH - PKS_KR - ACP - PKS_Docking_Cterm

References: PMID 23990133